Protein phosphatases

Organism: Bacillus subtilis 168
Source: SubtiWiki functional category

Genes and their functions:
- cheC (BSU_16450): motility and chemotaxis
   product: cheY-P phosphatase
   reaction: cheY-P phosphatase; controls binding of cheD to chemoreceptors in response to the levels of cheY-P [PMID 23226535]
   effectors: interaction with cheD enhances phosphatase activity towards cheY-P [PMID 17908686]
- fliY (BSU_16320): movement and chemotaxis
   product: flagellar C ring protein
   reaction: dephosphorylation of cheY-P [PMID 30455280]
   modification: phosphorylated on Arg-251 [PMID 22517742]
   localization: cell membrane (according to UniProt)
- prpC (BSU_15760): antagonist of PrkC-dependent phosphorylation
   product: protein phosphatase
   EC: 3.1.3.16
   reaction: dephosphorylation of EF-tu]]-Thr63-P [PMID 26056311]; H2O + O-phospho-L-seryl-[protein] => L-seryl-[protein] + phosphate (according to UniProt); H2O + O-phospho-L-threonyl-[protein] => L-threonyl-[protein] + phosphate (according to UniProt)
   cofactors: divalent cations such as magnesium or manganese
   effectors: inhibited by inorganic phosphate and glycero-2-phosphate [PMID 16857667]
- prpE (BSU_11630): unknown
   product: protein tyrosine phosphatase
   EC: 3.6.1.17
   reaction: H2O + P1,P4-bis(5'-adenosyl) tetraphosphate => AMP + ATP + 2 H+[PMID 12059787]; H2O + P1,P4-bis(5'-guanosyl) tetraphosphate => GMP + GTP + 2 H+ (according to UniProt)
   localization: forespore (according to Swiss-Prot)
- ptpZ (BSU_36240): protein tyrosine dephosphorylation
   product: phosphotyrosine protein phosphatase, antagonist to ptkA
   EC: 3.1.3.48
   reaction: H2O + O-phospho-L-tyrosyl-[protein] => L-tyrosyl-[protein] + phosphate (according to UniProt); dephosphorylation of ugd, tuaD and ptkA [PMID 15866923]
- rapA (BSU_12430): control of sporulation initiation
   product: response regulator aspartate phosphatase
- rapB (BSU_36690): control of sporulation initiation
   product: response regulator aspartate phosphatase
- rapC (BSU_03770): control of comA activity
   product: response regulator aspartate phosphatase
   reaction: control of comA activity [PMID 12950917]
   effectors: binding of phrC to rapC prevents it from binding comA [PMID 12950917]
- rapD (BSU_36380): control of comA-dependent gene expression
   product: response regulator aspartate phosphatase
   reaction: control of comA-dependent gene expression [PMID 17227471]
- rapE (BSU_25830): control of sporulation initiation
   product: response regulator aspartate phosphatase
- rapF (BSU_37460): control of comA activity
   product: response regulator aspartate phosphatase
   reaction: control of comA activity [PMID 15968044]
   effectors: binding of phrF to rapF results in a conformational change of rapF and prevents it from binding comA [PMID 15968044, 22215984]
- rapG (BSU_40300): control of degU activity
   product: response regulator aspartate phosphatase
   reaction: control of degU activity [PMID 12950930]
   effectors: binding of phrG to rapG prevents it from binding degU [PMID 12950930]
- rapH (BSU_06830): control of sporulation initiation and comA activity
   product: response regulator aspartate phosphatase
   reaction: binds to and thereby inhibits comA activity [PMID 17581123]; RapH dephosphorylates spo0F-P and thereby controls the phosphorelay [PMID 17581123]; in addition to dephosphorylating spo0F, RapH can antagonize sporulation by sterically blocking phosphoryl transfer to and from spo0F  [PMID 21346797]
   effectors: interaction with phrH inhibits dephosphorylation of spo0F and sequestration of comA by rapH [PMID 21908671]
- rapI (BSU_05010): control of transfer of the mobile genetic element ICEBs1
   product: response regulator aspartate phosphatase
   reaction: binds ImmR and inhibits its activity, this results in induction of the genes for the transfer of the mobile genetic element ICEBs1 [PMID 17511812]
   effectors: binding of phrI indicates that neighbour cells do already contain the genetic element ICEBs1, this results in inactivation of RapI [PMID 17511812]
- rapJ (BSU_02820): control of the phosphorelay
   product: response regulator aspartate phosphatase
   reaction: dephosphorylates spo0F-P [PMID 21346797]
   effectors: the interaction with phrC inactivates rapJ [PMID 23526881]
- rapK (BSU_18910): control of comA activity
   product: response regulator aspartate phosphatase
   reaction: control of comA activity [PMID 16816200]
   effectors: binding of phrK inhibits RapK activity [PMID 16816200]
- rsbP (BSU_34110): control of sigB activity
   product: protein serine phosphatase, energy PP2C
   EC: 3.1.3.3
   reaction: dephosphorylation of rsbV in response to red light, this results in sigB activation [PMID 19948797]; H2O + O-phospho-L(or D)-serine => L(or D)-serine + phosphate (according to UniProt)
   effectors: activity is stimulated upon interaction of the rsbP oligomer with RsbQ [PMID 21980452]
- rsbU (BSU_04700): control of SigB activity
   product: protein serine phosphatase, environmental PP2C
   EC: 3.1.3.3
   reaction: O-phospho-L(or D)-serine + H2O => L(or D)-serine + phosphate (according to UniProt)
   cofactors: Mn2+ [PMID 38405867]; Mg2+ [PMID 38405867]
- rsbX (BSU_04740): control of SigB activity
   product: protein serine phosphatase, feedback PP2C
   EC: 3.1.3.3
   reaction: dephosphorylation of rsbR-P [PMID 15466036] and rsbS-S59-P [PMID 8824586, 21362065]; H2O + O-phospho-L-(or D)serine => L-(or D)serine + phosphate (according to UniProt)
- spo0E (BSU_13640): initiation of sporulation
   product: spo0A-P phosphatase
- spoIIE (BSU_00640): control of sigF activity, required for normal formation of the asymmetric septum
   product: protein serine phosphatase, septum-associated PP2C
   EC: 3.1.3.16
   reaction: dephosphorylation of spoIIAA (according to UniProt); stabilization of ftsZ oligomers [PMID 28358838]; required for the localization of ftsA-ftsZ on the mother cell side of the invaginating sporulation septa [PMID 34018921]
   cofactors: Mn 2+ [PMID 28358838]
   effectors: degraded by ftsH, oligomerization and polar localization protect SpoIIE from degradation [PMID 26465112]
   localization: forespore face of the polar septum [PMID 25101664]; cell membrane [PMID 28358838]; at the side of asymmetric septum formation [PMID 38705388]; localizes to the polar cell division sites where it causes ftsZ to relocate from mid-cell to form polar Z-rings; forespore  [PMID 26465112]; localizes to the cell poles (via divIVA) [PMID 37790399, 26465112]; proper localization in the engulfing membrane of the foreshore and stability depend on spoIIQ [PMID 38904397, 26929302]
- yfkJ (BSU_07880): survival of stress conditions
   product: protein tyrosine phosphatase
   EC: 3.1.3.48
   reaction: H2O + O-phospho-L-tyrosyl-[protein] => L-tyrosyl-[protein] + phosphate (according to UniProt)
- yisI (BSU_10730): control of sporulation initiation
   product: spo0A-P phosphatase
- ywlE (BSU_36930): dephosphorylation of mcsB
   product: protein arginine phosphatase
   EC: 3.1.3.48
   reaction: Protein arginine phosphate + H2O => protein arginine + phosphate [PMID 22517742]
   effectors: activity is inhibited by oxidative stress [PMID 27524296]
   localization: weak oligomerization, results in inactivation of YwlE [PMID 19678837]

Parent categories: Information processing > Protein synthesis, modification and degradation > Protein modification
